lead acetate (part 3 of 8)
Rattus norvegicus, Comparative Toxicogenomics Database, MeSH C008261

- ferrostatin-1 inhibits the reaction [[lead acetate results in increased abundance of Lead] which results in increased expression of HMOX1 protein] (PMID 39276841)
- [lead acetate results in increased abundance of Lead] which results in increased expression of HMOX1 mRNA (PMID 30476502, 36642386, 39276841)
- [lead acetate results in increased abundance of Lead] which results in increased expression of HMOX1 protein (PMID 30476502, 39276841)
- lead acetate results in increased expression of and results in increased activity of HMOX1 protein (PMID 12774885)
- NFE2L2 protein affects the reaction [[lead acetate results in increased abundance of Lead] which results in increased expression of HMOX1 protein] (PMID 30476502)
- sinapinic acid inhibits the reaction [lead acetate results in decreased expression of HMOX1 mRNA] (PMID 37471654, 38530053)
- sodium bisulfide inhibits the reaction [lead acetate results in decreased expression of HMOX1 protein] (PMID 30980911)
- sodium boranocarbonate inhibits the reaction [lead acetate results in decreased expression of HMOX1 protein] (PMID 30980911)
- zinc protoporphyrin inhibits the reaction [lead acetate results in increased expression of HMOX1 mRNA] (PMID 29447957)
- [lead acetate results in increased abundance of Lead] which results in decreased expression of HOMER1 mRNA (PMID 30738087)
- [lead acetate results in increased abundance of Lead] which results in decreased expression of HOMER1 protein (PMID 30738087)
- lead acetate inhibits the reaction [HSPA5 protein binds to HRAS enhancer] (PMID 15111246)
- [lead acetate results in increased abundance of Lead] which results in increased expression of HSF1 mRNA (PMID 39276841)
- Cycloheximide inhibits the reaction [lead acetate results in increased expression of HSPA5 protein] (PMID 17915553)
- Dactinomycin inhibits the reaction [lead acetate results in increased expression of HSPA5 mRNA] (PMID 17915553)
- [lead acetate results in increased abundance of Lead] which results in decreased expression of HSPA5 mRNA (PMID 36642386)
- [lead acetate results in increased abundance of Lead] which results in increased expression of HSPA5 mRNA (PMID 39276841)
- lead acetate results in increased expression of and results in increased activity of HSPA5 protein (PMID 15111246)
- Nickel inhibits the reaction [lead acetate binds to HSPA5 protein] (PMID 10702365)
- Proanthocyanidins inhibits the reaction [lead acetate results in increased expression of HSPA5 protein] (PMID 25088297)
- sinapinic acid inhibits the reaction [lead acetate results in increased expression of HSPA5 mRNA] (PMID 38530053)
- Zinc inhibits the reaction [lead acetate binds to HSPA5 protein] (PMID 10702365)
- [lead acetate results in increased abundance of Lead] which results in increased expression of HSPB1 mRNA (PMID 39276841)
- [lead acetate results in increased abundance of Lead] which results in decreased expression of IGF1 mRNA (PMID 36652739)
- [lead acetate results in increased abundance of Lead] which results in decreased expression of IGF1 protein (PMID 36652739)
- [lead acetate results in increased abundance of Lead] which results in decreased expression of IGF1R mRNA (PMID 36652739)
- [lead acetate results in increased abundance of Lead] which results in decreased expression of IGF1R protein (PMID 36652739)
- [sodium arsenite co-treated with Cadmium Chloride co-treated with lead acetate] results in decreased expression of IHH protein (PMID 23604592)
- Cholecalciferol inhibits the reaction [lead acetate results in decreased expression of IL10 protein] (PMID 34051273)
- coenzyme Q10 inhibits the reaction [lead acetate results in decreased expression of IL10 mRNA] (PMID 32116774)
- coenzyme Q10 inhibits the reaction [lead acetate results in decreased expression of IL10 protein] (PMID 32116774)
- 3-(4-methylphenylsulfonyl)-2-propenenitrile inhibits the reaction [lead acetate results in increased expression of IL1B protein] (PMID 22728154)
- 3-methyladenine inhibits the reaction [lead acetate results in increased expression of IL1B protein] (PMID 32879255)
- 5,7,3',4'-tetramethylluteolin inhibits the reaction [lead acetate results in increased expression of IL1B mRNA] (PMID 32208856)
- 5,7,3',4'-tetramethylluteolin inhibits the reaction [lead acetate results in increased expression of IL1B protein] (PMID 32208856)
- Ascorbic Acid inhibits the reaction [lead acetate results in increased expression of IL1B protein] (PMID 22728154)
- coenzyme Q10 inhibits the reaction [lead acetate results in increased expression of IL1B mRNA] (PMID 32116774)
- coenzyme Q10 inhibits the reaction [lead acetate results in increased expression of IL1B protein] (PMID 32116774)
- Minocycline inhibits the reaction [lead acetate results in increased secretion of IL1B protein] (PMID 22952811)
- naringenin inhibits the reaction [lead acetate results in increased expression of IL1B protein] (PMID 36807407)
- Proanthocyanidins inhibits the reaction [lead acetate results in increased expression of IL1B protein] (PMID 25088297)
- pyrazolanthrone inhibits the reaction [lead acetate results in increased expression of IL1B protein] (PMID 22728154)
- Quercetin inhibits the reaction [lead acetate results in increased expression of IL1B protein] (PMID 22728154)
- SB 203580 inhibits the reaction [lead acetate results in increased expression of IL1B protein] (PMID 22728154)
- sinapinic acid inhibits the reaction [lead acetate results in increased expression of IL1B mRNA] (PMID 37471654)
- sinapinic acid inhibits the reaction [lead acetate results in increased expression of IL1B protein] (PMID 38530053)
- sodium bisulfide inhibits the reaction [lead acetate results in increased expression of IL1B protein] (PMID 30980911)
- sodium boranocarbonate inhibits the reaction [lead acetate results in increased expression of IL1B protein] (PMID 30980911)
- [sodium arsenite co-treated with Cadmium Chloride co-treated with lead acetate] results in increased expression of IL1R1 protein (PMID 26396915)
- Cholecalciferol inhibits the reaction [lead acetate results in decreased expression of IL4 protein] (PMID 34051273)
- lead acetate promotes the reaction [Zinc Oxide results in decreased expression of IL4 protein] (PMID 34553816)
- Zinc Oxide promotes the reaction [lead acetate results in decreased expression of IL4 protein] (PMID 34553816)
- 3-(4-methylphenylsulfonyl)-2-propenenitrile inhibits the reaction [lead acetate results in increased expression of IL6 protein] (PMID 22728154)
- Ascorbic Acid inhibits the reaction [lead acetate results in increased expression of IL6 protein] (PMID 22728154)
- pyrazolanthrone inhibits the reaction [lead acetate results in increased expression of IL6 protein] (PMID 22728154)
- Quercetin inhibits the reaction [lead acetate results in increased expression of IL6 protein] (PMID 22728154)
- SB 203580 inhibits the reaction [lead acetate results in increased expression of IL6 protein] (PMID 22728154)
- [lead acetate results in increased abundance of Lead] which results in increased expression of KEAP1 mRNA (PMID 39276841)
- [lead acetate results in increased abundance of Lead] which results in increased expression of LAMP2 mRNA (PMID 39276841)
- naringenin inhibits the reaction [lead acetate results in decreased expression of LHB protein] (PMID 36807407)
- [sodium arsenite co-treated with lead acetate co-treated with Cadmium Chloride] affects the expression of MAG protein (PMID 23680456)
- [lead acetate results in increased abundance of Lead] which results in increased expression of MAP1LC3B mRNA (PMID 36652739)
- [lead acetate results in increased abundance of Lead] which results in increased expression of MAP1LC3B protein (PMID 36652739)
- [lead acetate results in increased abundance of Lead] which results in increased lipidation of MAP1LC3B protein (PMID 36840722)
- [lead acetate results in increased abundance of Lead] which results in decreased expression of MAP3K5 mRNA (PMID 36642386)
- 2-(2-amino-3-methoxyphenyl)-4H-1-benzopyran-4-one inhibits the reaction [lead acetate results in increased phosphorylation of and results in increased activity of MAPK1 protein] (PMID 11233754)
- Ascorbic Acid inhibits the reaction [lead acetate results in increased phosphorylation of MAPK1 protein] (PMID 22728154)
- [Cadmium Chloride co-treated with sodium arsenite co-treated with lead acetate] results in increased phosphorylation of MAPK1 protein (PMID 20829427)
- Genistein inhibits the reaction [lead acetate results in increased phosphorylation of MAPK1 protein] (PMID 26797587)
- lead acetate results in decreased phosphorylation of and results in decreased activity of MAPK1 protein (PMID 17298174)
- [lead acetate results in increased abundance of Lead] which results in increased expression of MAPK1 mRNA (PMID 39276841)
- [lead acetate results in increased abundance of Lead] which results in increased phosphorylation of MAPK1 protein (PMID 34350654, 35307918)
- lead acetate results in increased phosphorylation of and results in increased activity of MAPK1 protein (PMID 11233754)
- Quercetin inhibits the reaction [lead acetate results in increased phosphorylation of MAPK1 protein] (PMID 22728154)
- sinapinic acid inhibits the reaction [lead acetate results in increased expression of MAPK14 mRNA] (PMID 37471654)
- sinapinic acid inhibits the reaction [lead acetate results in increased expression of MAPK15 mRNA] (PMID 37471654)
- 2-(2-amino-3-methoxyphenyl)-4H-1-benzopyran-4-one inhibits the reaction [lead acetate results in increased phosphorylation of and results in increased activity of MAPK3 protein] (PMID 11233754)
- Ascorbic Acid inhibits the reaction [lead acetate results in increased phosphorylation of MAPK3 protein] (PMID 22728154)
- [Cadmium Chloride co-treated with sodium arsenite co-treated with lead acetate] results in increased phosphorylation of MAPK3 protein (PMID 20829427)
- Genistein inhibits the reaction [lead acetate results in increased phosphorylation of MAPK3 protein] (PMID 26797587)
- lead acetate results in decreased phosphorylation of and results in decreased activity of MAPK3 protein (PMID 17298174)
- [lead acetate results in increased abundance of Lead] which results in increased expression of MAPK3 mRNA (PMID 39276841)
- [lead acetate results in increased abundance of Lead] which results in increased phosphorylation of MAPK3 protein (PMID 34350654, 35307918)
- lead acetate results in increased phosphorylation of and results in increased activity of MAPK3 protein (PMID 11233754)
- Quercetin inhibits the reaction [lead acetate results in increased phosphorylation of MAPK3 protein] (PMID 22728154)
- [lead acetate results in increased abundance of Lead] which results in decreased expression of MAPK7 protein (PMID 39947421)
- 2-(2-amino-3-methoxyphenyl)-4H-1-benzopyran-4-one inhibits the reaction [[Cadmium Chloride co-treated with sodium arsenite co-treated with lead acetate] results in increased phosphorylation of MAPK8 protein] (PMID 20829427)
- [Cadmium Chloride co-treated with sodium arsenite co-treated with lead acetate] results in increased phosphorylation of MAPK8 protein (PMID 20829427)
- [lead acetate results in increased abundance of Lead] which results in increased phosphorylation of MAPK8 protein (PMID 35307918)
- Proanthocyanidins inhibits the reaction [lead acetate results in increased phosphorylation of MAPK8 protein] (PMID 25088297)
- sinapinic acid inhibits the reaction [lead acetate results in increased expression of MAPK8 mRNA] (PMID 37471654)
- 2-(2-amino-3-methoxyphenyl)-4H-1-benzopyran-4-one inhibits the reaction [[Cadmium Chloride co-treated with sodium arsenite co-treated with lead acetate] results in increased phosphorylation of MAPK9 protein] (PMID 20829427)
- [Cadmium Chloride co-treated with sodium arsenite co-treated with lead acetate] results in increased phosphorylation of MAPK9 protein (PMID 20829427)
- Proanthocyanidins inhibits the reaction [lead acetate results in increased phosphorylation of MAPK9 protein] (PMID 25088297)
- lead acetate results in decreased expression of and results in increased phosphorylation of MAPT protein (PMID 23134599)
- lead acetate results in increased expression of and results in increased phosphorylation of MAPT protein (PMID 27012722)
- Proanthocyanidins inhibits the reaction [lead acetate results in increased phosphorylation of MAPT protein] (PMID 25088297)
- [sodium arsenite co-treated with lead acetate co-treated with Cadmium Chloride] results in decreased expression of MBP protein (PMID 23680456)
- [lead acetate results in increased abundance of Lead] which results in decreased phosphorylation of MEF2C protein (PMID 39947421)
- [lead acetate results in increased abundance of Lead] which results in increased expression of MIR106B mRNA (PMID 32344020)
- MIR106B mRNA affects the reaction [[lead acetate results in increased abundance of Lead] which results in decreased expression of XIAP protein] (PMID 32344020)
- [lead acetate results in increased abundance of Lead] which results in increased expression of MIR34B mRNA (PMID 35367965)
- [[lead acetate results in increased abundance of Lead] which results in increased expression of MIR34B mRNA] which results in decreased expression of VAMP2 protein (PMID 35367965)
- [lead acetate results in increased abundance of Lead] which results in decreased expression of MKI67 protein (PMID 33978298)
- Resveratrol inhibits the reaction [[lead acetate results in increased abundance of Lead] which results in decreased expression of MKI67 protein] (PMID 33978298)
- 3-methyladenine inhibits the reaction [lead acetate results in increased expression of MPO protein] (PMID 32879255)
- [lead acetate co-treated with Cadmium Chloride] results in increased expression of MT1A mRNA (PMID 24184865)
- lead acetate promotes the reaction [Cadmium Chloride results in increased expression of MT1A mRNA] (PMID 19096765)
- Melatonin promotes the reaction [lead acetate results in increased expression of MT1A mRNA] (PMID 25601058)
- [lead acetate co-treated with Cadmium Chloride] results in increased expression of MT2A mRNA (PMID 24184865)
- lead acetate promotes the reaction [Cadmium Chloride results in increased expression of MT2A mRNA] (PMID 19096765)
- Melatonin promotes the reaction [lead acetate results in increased expression of MT2A mRNA] (PMID 25601058)
- coenzyme Q10 inhibits the reaction [lead acetate results in decreased expression of MT3 mRNA] (PMID 33856607)
- coenzyme Q10 inhibits the reaction [lead acetate results in decreased expression of MT3 protein] (PMID 33856607)
- [lead acetate results in increased abundance of Lead] which results in decreased expression of MTOR mRNA (PMID 36652739)
- [lead acetate results in increased abundance of Lead] which results in decreased expression of MTOR protein (PMID 36652739)
- naringenin inhibits the reaction [lead acetate results in decreased expression of MTOR protein] (PMID 36807407)
- Deferoxamine inhibits the reaction [[lead acetate results in increased abundance of Lead] which results in increased expression of NCOA4 mRNA] (PMID 39276841)
- Deferoxamine inhibits the reaction [[lead acetate results in increased abundance of Lead] which results in increased expression of NCOA4 protein] (PMID 39276841)
- ferrostatin-1 inhibits the reaction [[lead acetate results in increased abundance of Lead] which results in increased expression of NCOA4 mRNA] (PMID 39276841)
- ferrostatin-1 inhibits the reaction [[lead acetate results in increased abundance of Lead] which results in increased expression of NCOA4 protein] (PMID 39276841)
- [lead acetate results in increased abundance of Lead] which results in increased expression of NCOA4 mRNA (PMID 39276841)
- [lead acetate results in increased abundance of Lead] which results in increased expression of NCOA4 protein (PMID 39276841)
- [sodium arsenite co-treated with lead acetate co-treated with Cadmium Chloride] results in decreased expression of NEFM protein (PMID 23680456)
- 2-tert-butylhydroquinone promotes the reaction [[lead acetate results in increased abundance of Lead] which results in increased expression of NFE2L2 protein] (PMID 30476502)
- 5,7,3',4'-tetramethylluteolin inhibits the reaction [lead acetate results in decreased expression of NFE2L2 mRNA] (PMID 32208856)
- Cholecalciferol promotes the reaction [lead acetate results in increased expression of NFE2L2 mRNA] (PMID 34051273)
- coenzyme Q10 inhibits the reaction [lead acetate affects the localization of NFE2L2 protein] (PMID 32116774)
- coenzyme Q10 inhibits the reaction [lead acetate results in decreased expression of NFE2L2 mRNA] (PMID 32116774)
- Deferoxamine inhibits the reaction [[lead acetate results in increased abundance of Lead] which results in increased expression of NFE2L2 mRNA] (PMID 39276841)
- Deferoxamine inhibits the reaction [[lead acetate results in increased abundance of Lead] which results in increased expression of NFE2L2 protein] (PMID 39276841)
- ferrostatin-1 inhibits the reaction [[lead acetate results in increased abundance of Lead] which results in increased expression of NFE2L2 protein] (PMID 39276841)
- ferrostatin-1 promotes the reaction [[lead acetate results in increased abundance of Lead] which results in increased expression of NFE2L2 mRNA] (PMID 39276841)
- Genistein inhibits the reaction [lead acetate results in decreased expression of NFE2L2 protein] (PMID 26797587)
- lead acetate promotes the reaction [Zinc Oxide results in increased expression of and affects the localization of NFE2L2 protein] (PMID 34553816)
- [lead acetate results in increased abundance of Lead] which results in increased expression of NFE2L2 mRNA (PMID 39276841)
- [lead acetate results in increased abundance of Lead] which results in increased expression of NFE2L2 protein (PMID 30476502, 39276841)
- lead acetate results in increased expression of and affects the localization of NFE2L2 protein (PMID 23274417, 34553816)
- NFE2L2 protein affects the reaction [[lead acetate results in increased abundance of Lead] which results in increased expression of NQO1 protein] (PMID 30476502)
- NFE2L2 protein results in decreased susceptibility to [lead acetate results in increased abundance of Lead] (PMID 30476502)
- sinapinic acid inhibits the reaction [lead acetate results in decreased expression of NFE2L2 mRNA] (PMID 37471654)
- Zinc Oxide promotes the reaction [lead acetate results in increased expression of and affects the localization of NFE2L2 protein] (PMID 34553816)
- sinapinic acid inhibits the reaction [lead acetate results in increased expression of NFKB1 mRNA] (PMID 37471654)
- Cholecalciferol inhibits the reaction [lead acetate results in increased expression of NFKB2 mRNA] (PMID 34051273)
- [lead acetate results in increased abundance of Lead] which results in increased expression of NGB mRNA (PMID 36642386)
- 2-(2-amino-3-methoxyphenyl)-4H-1-benzopyran-4-one inhibits the reaction [lead acetate results in increased activity of NGF protein] (PMID 11233754)
- [lead acetate results in increased abundance of Lead] which results in decreased expression of NLGN1 mRNA (PMID 29476096)
- [lead acetate results in increased abundance of Lead] which results in decreased expression of NLGN1 protein (PMID 29476096)
- sinapinic acid inhibits the reaction [lead acetate results in increased expression of NLRP3 mRNA] (PMID 37471654)
- tempol inhibits the reaction [lead acetate results in increased expression of NOS1 protein] (PMID 11454931)
- 5,7,3',4'-tetramethylluteolin inhibits the reaction [lead acetate results in increased expression of NOS2 mRNA] (PMID 32208856)
- coenzyme Q10 inhibits the reaction [lead acetate results in increased expression of NOS2 mRNA] (PMID 32116774)
- [lead acetate results in increased abundance of Lead] which results in increased expression of NOS2 mRNA (PMID 35307918)
- Minocycline inhibits the reaction [lead acetate results in increased expression of NOS2 protein] (PMID 22952811)
- sodium bisulfide inhibits the reaction [lead acetate results in increased expression of NOS2 protein] (PMID 30980911)
- sodium boranocarbonate inhibits the reaction [lead acetate results in increased expression of NOS2 protein] (PMID 30980911)
- tempol inhibits the reaction [lead acetate results in increased expression of NOS2 protein] (PMID 11454931)
- Ascorbic Acid inhibits the reaction [lead acetate results in increased expression of NOS3 protein] (PMID 11729227)
- sodium bisulfide inhibits the reaction [lead acetate results in decreased expression of NOS3 protein] (PMID 30980911)
- sodium boranocarbonate inhibits the reaction [lead acetate results in decreased expression of NOS3 protein] (PMID 30980911)
- tempol inhibits the reaction [lead acetate results in increased expression of NOS3 protein] (PMID 11454931)
- [lead acetate results in increased abundance of Lead] which results in increased expression of NOX1 mRNA (PMID 39276841)
- 2-tert-butylhydroquinone promotes the reaction [[lead acetate results in increased abundance of Lead] which results in increased expression of NQO1 protein] (PMID 30476502)
- [lead acetate results in increased abundance of Lead] which results in increased expression of NQO1 mRNA (PMID 30476502, 39276841)
- [lead acetate results in increased abundance of Lead] which results in increased expression of NQO1 protein (PMID 30476502)
- sinapinic acid inhibits the reaction [lead acetate results in decreased expression of NQO1 mRNA] (PMID 37471654)
- [lead acetate results in increased abundance of Lead] which results in decreased expression of NR4A1 protein (PMID 39947421)
- [lead acetate results in increased abundance of Lead] promotes the reaction [Enkephalin, Ala(2)-MePhe(4)-Gly(5)- binds to OPRM1 protein] (PMID 33248188)
- lead acetate inhibits the reaction [STIM1 protein binds to ORAI1 protein] (PMID 38281554)
- 2-chloro-5-nitrobenzanilide inhibits the reaction [[lead acetate co-treated with Cadmium Chloride] results in increased expression of PARP1 mRNA] (PMID 28283887)
- 2-chloro-5-nitrobenzanilide inhibits the reaction [[lead acetate co-treated with Cadmium Chloride] results in increased expression of PARP1 protein] (PMID 28283887)
- 2-chloro-5-nitrobenzanilide inhibits the reaction [lead acetate results in increased cleavage of PARP1 protein] (PMID 28283887)
- 2-chloro-5-nitrobenzanilide inhibits the reaction [[sodium arsenite co-treated with lead acetate co-treated with Cadmium Chloride] results in increased expression of and results in increased cleavage of PARP1 protein] (PMID 28283887)
- 2-chloro-5-nitrobenzanilide inhibits the reaction [[sodium arsenite co-treated with lead acetate co-treated with Cadmium Chloride] results in increased expression of PARP1 mRNA] (PMID 28283887)
- 2-chloro-5-nitrobenzanilide inhibits the reaction [[sodium arsenite co-treated with lead acetate co-treated with Cadmium Chloride] results in increased expression of PARP1 protein] (PMID 28283887)
- 3-aminobenzamide inhibits the reaction [[sodium arsenite co-treated with lead acetate co-treated with Cadmium Chloride] results in increased cleavage of PARP1 protein] (PMID 28283887)
- Cadmium Chloride inhibits the reaction [lead acetate results in increased cleavage of PARP1 protein] (PMID 28283887)
- CR8 compound analog inhibits the reaction [[sodium arsenite co-treated with Cadmium Chloride co-treated with lead acetate] results in increased expression of PARP1 protein] (PMID 28283887)
- [lead acetate co-treated with Cadmium Chloride] results in increased expression of and results in increased cleavage of PARP1 protein (PMID 28283887)
- [lead acetate co-treated with Cadmium Chloride] results in increased expression of PARP1 mRNA (PMID 28283887)
- [lead acetate co-treated with sodium arsenite] results in increased expression of and results in increased cleavage of PARP1 protein (PMID 28283887)
- lead acetate results in increased expression of and results in increased cleavage of PARP1 protein (PMID 28283887)
- PPARG protein affects the reaction [lead acetate results in increased cleavage of PARP1 protein] (PMID 28283887)
- PPARG protein affects the reaction [[sodium arsenite co-treated with lead acetate co-treated with Cadmium Chloride] results in increased expression of and results in increased cleavage of PARP1 protein] (PMID 28283887)
- pyrazolanthrone inhibits the reaction [[sodium arsenite co-treated with Cadmium Chloride co-treated with lead acetate] results in increased expression of PARP1 protein] (PMID 28283887)
- [sodium arsenite co-treated with lead acetate co-treated with Cadmium Chloride] results in increased expression of and results in increased cleavage of PARP1 protein (PMID 28283887)
- [sodium arsenite co-treated with lead acetate co-treated with Cadmium Chloride] results in increased expression of PARP1 mRNA (PMID 28283887)
- [sodium arsenite co-treated with lead acetate] results in increased expression of PARP1 mRNA (PMID 28283887)
- [lead acetate results in increased abundance of Lead] which results in increased expression of PCBP2 mRNA (PMID 39276841)
- lead acetate results in decreased expression of and results in decreased phosphorylation of and results in decreased activity of PDGFRA protein (PMID 17298174)
- [lead acetate results in increased abundance of Lead] which results in decreased expression of PIK3CG mRNA (PMID 36652739)
- [lead acetate results in increased abundance of Lead] which results in decreased expression of PIK3CG protein (PMID 36652739)
- [sodium arsenite co-treated with lead acetate co-treated with Cadmium Chloride] affects the expression of PLP1 protein (PMID 23680456)
- [lead acetate results in increased abundance of Lead] which results in increased expression of POR mRNA (PMID 39276841)
- [sodium arsenite co-treated with lead acetate co-treated with Cadmium Chloride] results in decreased expression of POU4F2 protein (PMID 23680456)
- CR8 compound analog inhibits the reaction [[sodium arsenite co-treated with Cadmium Chloride co-treated with lead acetate] results in increased expression of PPARG protein] (PMID 28283887)
- CR8 compound inhibits the reaction [[sodium arsenite co-treated with lead acetate co-treated with Cadmium Chloride] results in increased phosphorylation of PPARG protein] (PMID 24481447)
- [lead acetate co-treated with Cadmium Chloride] results in increased expression of PPARG protein (PMID 28283887)
- [lead acetate co-treated with sodium arsenite co-treated with Cadmium Chloride] results in increased expression of PPARG protein (PMID 28283887)
- [lead acetate co-treated with sodium arsenite] results in increased expression of PPARG protein (PMID 28283887)
- pyrazolanthrone inhibits the reaction [[sodium arsenite co-treated with Cadmium Chloride co-treated with lead acetate] results in increased expression of PPARG protein] (PMID 28283887)
- [sodium arsenite co-treated with lead acetate co-treated with Cadmium Chloride] results in increased phosphorylation of and results in increased activity of PPARG protein (PMID 24481447)
- T 0070907 inhibits the reaction [[sodium arsenite co-treated with lead acetate co-treated with Cadmium Chloride] results in decreased expression of PPARG protein] (PMID 24481447)
- T 0070907 inhibits the reaction [[sodium arsenite co-treated with lead acetate co-treated with Cadmium Chloride] results in increased phosphorylation of PPARG protein] (PMID 24481447)
- [lead acetate results in increased abundance of Lead] which results in increased expression of PPP1R12A mRNA (PMID 33080273)
- [lead acetate results in increased abundance of Lead] which results in increased expression of PPP2CA mRNA (PMID 33080273)
